Pathway figure: Sterol Biosynthesis in Four Green Algae: A Bioinformatic Analysis of the Ergosterol Versus Phytosterol Decision Point
Paper: Sterol Biosynthesis in Four Green Algae: A Bioinformatic Analysis of the Ergosterol Versus Phytosterol Decision Point. Adam Voshall, et al. J Phycol. 2021 Aug;57(4):1199-1211. PMC8453531, F1

Caption: Putative sterol pathway in Chlorella variabilis and Chlorella sorokiniana showing structures of the biosynthetic intermediates and the enzymes which catalyze each step, starting for convenience with cycloartenol, the product of Cas1p. 1: SMT1‐sterol C‐24 methyltransferase; 2: SMO2‐C‐4 sterol methyloxidase; 3: CPI1‐cycloeucanol cycloisomerase; 4: CYP51‐sterol C‐14 demethylase; 5: ERG4/24‐C‐24(28) sterol reductase; 6: HYD1‐C (8, 7) sterol isomerase; 7: STE1‐C‐5 sterol desatirase; 8: CYP710‐C‐22 sterol desaturase. The biosynthetic pathway follows that suggested by Brumfield et al () for C. reinhardtii, overlaid with our data showing the sterol intermediates which accumulate following treatment with ketoconazole or clotrimazole, drugs thought to inhibit the two cytochrome P450 enzymes, CYP51 and CYP710, here labeled 4 and 8, respectively.
